Pathway figure: Predicted hydroxy/hydroperoxy wybutosine biosynthesis pathway and domain architecture of key enzymes involved in its synthesis
Paper: Origin and evolution of peptide-modifying dioxygenases and identification of the wybutosine hydroxylase/hydroperoxidase. Lakshminarayan M. Iyer, et al. Nucleic Acids Res. 2010 Sep;38(16):5261-5279. PMC2938197, F1
Possible Homo sapiens genes, matched automatically to the figure's text: AN, TYW3, TYW1, ADO

Caption: Predicted hydroxy/hydroperoxy wybutosine biosynthesis pathway and domain architecture of key enzymes involved in its synthesis. (A) Shown above each enzyme of the reaction pathway, in colored squares, is the phyletic profile of the protein family. The color intensity of the outline is used to depict its distribution within a particular lineage. Thus, darkly colored squares are used when an enzyme is present in most members of that eukaryotic lineage. Lighter coloring is used for enzymes that are present only in some members of a lineage. When an enzyme is completely absent from a lineage, the square is not colored. The Tyw4 enzyme in plants, apicomplexans and stramenopiles is a specialized case and marked with an asterisk in the phyletic profile. In these cases, the kelch domain of TYW4 is found between Tyw3 and Tyw2. These also have a solo LCMT domain that in trees groups with LCMT1 and may substitute for the LCMT2 seen in Tyw4. The eukaryotes are divided into eight major groups and the expansion of the abbreviations within the boxes are as follows: An, animals; Cf, choanoflagellates; Fu, fungi; Am, Amoebozoa; Pl, plants; Al, Alveolates, Ap, Apicomplexa; St, Stramenopiles; Ki, Kinetoplastids and Heterolobosea; He, Heterolobosea only; Ba, the basal lineages diplomonads and parabasalids. We predict that the hydroperoxywybutosine reaction seen in some lineages is catalyzed by the same wybutosine hydroxylase. (B) Domain architectures from representative eukaryotes are labeled with the gene name, species abbreviation and Genbank index number separated by underscores. Domains are labeled with standard names. X and Y represent poorly characterized globular domains. The phyletic profile for the domain architecture is shown next to them in colored boxes. The abbreviations are the same as in (A).
